Organism: Homo sapiens
Source: TRRUST v2
Content: regulatory links found by sentence-based text mining and checked by hand

Activated targets (5):
- ID2 (inhibitor of DNA binding 2): PMID 20565746
- IGFBP1 (insulin like growth factor binding protein 1): PMID 15200677, 20478621
- TP53 (tumor protein p53): PMID 21993662
- IL15 (interleukin 15): PMID 20478621
- BHLHE22 (basic helix-loop-helix family member e22): PMID 17350963

Repressed targets (6):
- CDKN1C (cyclin dependent kinase inhibitor 1C): PMID 15749785
- IL11 (interleukin 11): PMID 20478621
- KLF9 (KLF transcription factor 9): PMID 20463357
- MYCN (MYCN proto-oncogene, bHLH transcription factor): PMID 21261500
- PHGDH (phosphoglycerate dehydrogenase): PMID 19778996
- SNAI1 (snail family transcriptional repressor 1): PMID 16424022

Targets reported both ways (1):
- EMX2 (empty spiracles homeobox 2): PMID 15494461, 12482956, 15126568, 17350963

Targets, direction not stated (3):
- ITGB3 (integrin subunit beta 3): PMID 11875117
- LYL1 (LYL1 basic helix-loop-helix family member): PMID 19608273
- WT1 (WT1 transcription factor): PMID 19017365

Transcription factor: HOXA10 (homeobox A10)
